(24R)-24-hydroxycholesterol (cpd24757) in ModelSEED biochemistry

formula C27H46O2, charge 0, mass 402.0; SMILES CC(C)[C@H](O)CC[C@@H](C)[C@H]1CC[C@H]2[C@@H]3CC=C4C[C@@H](O)CC[C@]4(C)[C@H]3CC[C@]12C; InChIKey IOWMKBFJCNLRTC-RNCHBCSGSA-N

Synonyms: (24R)-cholest-5-ene-3-beta,24-diol; (24R)-cholest-5-ene-3beta,24-diol; (24R)-hydroxycholesterol; (3beta,24R)-cholest-5-ene-3,24-diol; 24(R)-hydroxycholesterol; 24-epicerebrosterol; 24R-hydroxycholesterol; cholest-5-ene-3beta,24R-diol

MetaCyc CPD-7240; ChEBI 50516

Formed in:
- O2 + Cholesterol + reduced [NADPH--hemoprotein reductase] <=> H2O + H+ + (24R)-24-hydroxycholesterol + oxidized [NADPH--hemoprotein reductase] (rxn52223)
Consumed in:
- NADPH + O2 + H+ + (24R)-24-hydroxycholesterol => H2O + NADP + (24R)-cholest-5-ene-3-beta,7-alpha,24-triol (rxn17114, EC 1.14.13.99)
- O2 + (24R)-24-hydroxycholesterol + reduced [NADPH--hemoprotein reductase] <=> H2O + H+ + (24R)-cholest-5-ene-3-beta,7-alpha,24-triol + oxidized [NADPH--hemoprotein reductase] (rxn49031)